ModE regulon
Cupriavidus taiwanensis, RegPrecise 3

Biological process: Molybdenum homeostasis
Effector: Molybdate
Regulator family: ModE
Regulator locus tag: RALTA_A0628
Regulog: ModE - Ralstonia
Regulator type: Transcription factor
Regulation mode: repressor
Size: 3 genes in 1 operons
Method: comparative genomics reconstruction; positions are relative to the first gene's start codon

Regulated operons:
- modA-modB-modC. Site: CGCGCTATATACAGACGTATATTGCGCC at -97 (score 4.7). Genes: modA (RALTA_A0633): Molybdenum ABC transporter, periplasmic molybdenum-binding protein ModA (TC 3.A.1.8.1); modB (RALTA_A0632): Molybdenum transport system permease protein ModB (TC 3.A.1.8.1); modC (RALTA_A0631): Molybdenum transport ATP-binding protein ModC (TC 3.A.1.8.1).
